# Interferone
KEGG drug group DG01752

Class
- Immunological agent

Members
- Interferon alpha
- D00745  Interferon alfa-2a (USAN/INN); Interferon alfa-2a (genetical recombination) (JAN)
- D02745  Interferon alfa-2b (USAN); Interferon alfa-2b (genetical recombination) (JAN)
- D03305  Interferon alfa (NAMALWA) (JP19); Interferon alfa (BALL-1) (JAN); Interferon alfa (human leukocyte) (JAN); Interferon alfa (INN)  <JP>
- D04552  Interferon alfa-n1 (USAN)
- D04553  Interferon alfa-n3 (USAN)
- Interferon beta
- D00746  Interferon beta-1b (USAN/INN); Interferon beta-1b (genetical recombination) (JAN)  <JP/US>
- D03304  Interferon beta (JAN)
- D04554  Interferon beta-1a (USAN); Interferon beta-1a (genetical recombination) (JAN)  <JP/US>
- Interferon gamma
- D00747  Interferon gamma-1b (USAN/INN)  <US>
- D03357  Interferon gamma-1a (genetical recombination) (JAN)  <JP>
- D08805  Interferon gamma-n1 (JAN)
- D02744  Interferon alfacon-1 (USAN/INN); Interferon alfacon-1 (genetical recombination) (JAN)
- D02748  Peginterferon alfa-2b (USAN/INN); Peginterferon alfa-2b (genetical recombination) (JAN)
- D02747  Peginterferon alfa-2a (USAN/INN); Peginterferon alfa-2a (genetical recombination) (JAN)  <JP/US>
- D08844  Albinterferon alfa-2b (USAN)
- D10483  Peginterferon beta-1a (USAN/INN)  <US>
- D11027  Ropeginterferon alfa-2b (INN); Ropeginterferon alfa-2b (genetical recombination) (JAN)  <JP/US>
- D12248  Peginterferon alfacon-2 (INN)
- D10078  Peginterferon lambda-1a (USAN)

Comment
- ATC code: L03AB
